Organism: Homo sapiens

Receptors in cell-cell communication lists:
1. CLEC2B (C-type lectin domain family 2 member B): listed by CellPhoneDB (via LIANA), Cellinker (via LIANA), connectomeDB2020; most lists have ligand and receptor the other way round; plasma membrane ligand; PMID 24223577

Ligand: KLRF1
Protein name: Killer cell lectin-like receptor subfamily F member 1